Pathway figure: Ever Expanding Role of HIF in Tumour and Stromal Biology
Paper: PMC4898054
